Pathway figure: cGAS-STING pathway in tumors
Paper: The cGAS/STING Pathway—A New Potential Biotherapeutic Target for Gastric Cancer?. Mengxiang Tian, et al. J Pers Med. 2024 Jul;14(7). PMC11277918, F1

Caption: cGAS-STING pathway in tumors. In tumors, where cells tend to accumulate significant DNA damage, cGAS plays a pivotal role by catalyzing the production of cGAMP upon the detection of tumor-derived double-stranded DNA (dsDNA). Subsequently, cGAMP binds to the STING protein located on the endoplasmic reticulum (ER), initiating a cascade of events. Activated STING is translocated from the ER to the Golgi apparatus via the endoplasmic reticulum-Golgi intermediate compartment. Once activated, STING triggers the activation of key signaling molecules such as TBK1 (TANK-binding kinase 1) and IRF3 (Interferon Regulatory Factor 3). This activation culminates in the production of transcription factors NF-κB and interferon upon their translocation into the nucleus. Ultimately, these molecular responses orchestrate the immune-mediated destruction of tumor cells, thereby contributing to tumor suppression. cGAS cyclic GMP–AMP synthase; STING stimulator of interferon genes; dsDNA double-stranded DNA; cGAMP cyclic GMP-AMP; ATP Adenosine Triphosphate; ER Endoplasmic reticulum; ERGIC endoplasmic reticulum Golgi intermediate chamber; TBK1 tank-binding kinase 1; IKK inhibitor of kappa B kinas; IRF3 interferon regulatory factor 3; IFN interferon; NF-kB nuclear factor kappa B. The role of the cGAS-STING signaling pathway in tumor biotherapy
